hypothetical protein (PA0007)

Organism: Pseudomonas aeruginosa PAO1
Specific function: heme binding, electron carrier activity

Gene Ontology:
Function: heme binding; electron carrier activity